Relations of Homo sapiens SNORA41 in Comparative Toxicogenomics Database, through Pathway Commons

SNORA41 is affected by (-)-epigallocatechin 3-gallate [PMID 22079256]; bisphenol A [PMID 24586524, 30903817, 31715268]; potassium chromate [PMID 22079256]; valproic acid [PMID 29154799].